Metabolism pathway networks
Metabolomics Analysis of L-Arginine Induced Gastrointestinal Motility Disorder in Rats Using UPLC-MS After Magnolol Treatment. Xiao Wang, et al. Front Pharmacol. 2019;10:183. PMC6405429, F8

Metabolism pathway networks. (Different color plates represent different metabolic pathways. the name of pathway is in the dotted line frame. Metabolites name with red bold represent the differential metabolites which was identified (∗P < 0.05, magnolol group compared with model group).
